Reaction: 2-aminobenzoate carboxy-lyase
KEGG reaction R00990

[Equation]
Anthranilate <=> Aniline + CO2

[Compounds]
CO2 (C00011, CO2)
Anthranilate (C00108, C7H7NO2)
Aniline (C00292, C6H7N)

[Substrate-product pairs]
Anthranilate / Aniline (RC00390)

[Enzymes]
aminobenzoate decarboxylase (EC 4.1.1.24)

[Cross-references]
RHEA: 24733
